Ginsenoside Degradation

ModelSEED biochemistry holds 8 reactions in this class.

Broader classes: Terpenoid Degradation; Secondary Metabolite Degradation; Degradation/Utilization/Assimilation

Pathways whose reactions all fall in this class (2):
- ginsenoside degradation I (6 reactions)
- ginsenoside degradation II (4 reactions)